Pathway figure: Novel NFKB-inducing Kinase-MAPK Signaling Pathway Up-regulates NFKB Activity in Melanoma Cells
Paper: A Novel NF-κB-inducing Kinase-MAPK Signaling Pathway Up-regulates NF-κB Activity in Melanoma Cells. Punita Dhawan, et al. J Biol Chem. ;277(10):7920-7928. PMC2668260, F8
Candidate Homo sapiens genes, from OCR of the figure and alias matching: ANGPT1, ANGPT2, ANGPT4, AREG, BDNF, CSF1, EFNA1, EFNA2, EFNA3, EFNA4, EFNA5, EGF, EREG, FGF1, FGF10, FGF16, FGF17, FGF18, FGF19, FGF2, FGF20, FGF21, FGF22, FGF23, FGF3, FGF4, FGF5, FGF6, FGF7, FGF8, FGF9, FLT3LG, HGF, IGF1, IGF2, INS, KITLG, NGF, NTF3, NTF4, PDGFA, PDGFB, PDGFC, PDGFD, PGF, TGFA, VEGFA, VEGFB, VEGFC, VEGFD, MAP3K14, MAP4K4, CHUK, IKBKB, IKBKG, IKBKE, TBK1, ASS1, MAP2K3, MAP2K6, MAP2K4, MAPK8, MAPK9, MAPK10, CRK, MAPK14, MAPK1, AIMP2, GRAP2, AHSA1, POLDIP2, MAPK11, MAPK12, MAPK13, NFKB1

Caption: Three possible mechanisms for constitutive activation of NIK have been considered: 1) NIK could be mutated such that it is constitutively active; 2) NIK could be activated by upstream activators; or 3) NIK could be activated through an autocrine loop. Current data suggest that if an autocrine loop contributes to the constitutive activation of NIK, it probably does not involve CXCR2, a Gαi-coupled receptor, or the IL-1 receptor, since CXCR2 blocking antibody, CXCL1 antibody, or pertussis toxin did not affect the constitutive NIK activity in three melanoma cell lines. Moreover, dominant negative MyD88 and dominant negative IRAK did not affect the constitutive NIK activity, ruling out an IL-1 receptor-mediated autocrine loop. Since transfection with wild type NIK did not increase the NF-κB luciferase activity, if NIK is activated by a novel upstream activator, the novel factor would probably be rate-limiting. We therefore postulate that NIK may undergo an activating mutation(s) in tumor cells, leading to constitutive NF-κB activation.
